A KEGG ortholog group

This ortholog is transmembrane protein 180.
KEGG ortholog K28769
Symbol: MFSD13A, TMEM180, SLC68A1

Genes in model organisms
  Homo sapiens (human): SLC68A1
  Rattus norvegicus (rat): Slc68a1, Mfsd13b
